fabp1b.1 (ZFIN:ZDB-GENE-050522-96)
Organism: Danio rerio
Type: Gene Ontology causal activity model

Annotated activities:
- fabp1b.1 has fatty acid binding [PMID 16857010]
- fabp1b.1 acts causally upstream of or within response to lipid [PMID 26658423]